Reaction: O2 + 3-Indolepropionyl-CoA <-> H2O2 + Indoleacryloyl-CoA (SABIO-RK)

Homo sapiens: medium-chain-acyl-CoA dehydrogenase (EC 1.3.8.7), ACADM (P11310). Source: Recombinant Human Liver Medium-Chain Acyl-CoA Dehydrogenase: Purification, Charaterization, and Mechanism of Interactions with Functionally Diverse C8-CoA Molecules (PMID 7578106).
  3-Indolepropionyl-CoA + O2 => Indoleacryloyl-CoA + H2O2; tissue liver; recombinant; pH 7.6, 25 °C; kcat 0.003 s^-1, concentration(O2) 0.00024 M
Sus scrofa: medium-chain-acyl-CoA dehydrogenase (EC 1.3.8.7), ACADM (P41367). Source: Recombinant Human Liver Medium-Chain Acyl-CoA Dehydrogenase: Purification, Charaterization, and Mechanism of Interactions with Functionally Diverse C8-CoA Molecules (PMID 7578106).
  3-Indolepropionyl-CoA + O2 => H2O2 + Indoleacryloyl-CoA; tissue kidney; pH 7.6, 25 °C; concentration(O2) 0.00024 M, kcat 0.016 ± 0.001 s^-1, Km(3-Indolepropionyl-CoA) 4.9e-07 ± 4e-08 M